Pathway figure: Signaling to eukaryotic translation initiation and elongation factors
Paper: The target of rapamycin (TOR) proteins. Brian Raught, et al. Proc Natl Acad Sci U S A. 2001 Jun 19;98(13):7037-7044. PMC34619, F2
Candidate Homo sapiens genes, from OCR of the figure and alias matching: MTOR, EEF2K, EEF2, EIF4B

Caption: Signaling to eukaryotic translation initiation and elongation factors. mTOR signaling, in combination with the PI3K pathway, activates the translation of rapamycin-sensitive mRNAs. In the presence of sufficient nutrients to fuel protein synthesis, mTOR and PI3K signaling activate the S6Ks, and one or more unknown kinases, to effect phosphorylation of the ribosomal S6 protein, eIF4B, eIF4GI, and the 4E-BPs. In response to agents that raise intracellular Ca2+ (such as glutamate or NMDA), a specific Ca2+/CaM-dependent kinase effects the phosphorylation of eEF2 to inhibit elongation. mTOR signaling has been reported to inhibit eEF2 phosphorylation (possibly via inhibition of the eEF2 kinase), and thus, to increase elongation rates. Phosphatases have been implicated in the dephosphorylation of several translation effectors, but are not depicted in this figure.
